Relations of Homo sapiens SNORD15A in Comparative Toxicogenomics Database, through Pathway Commons

SNORD15A is affected by (-)-epigallocatechin 3-gallate [PMID 22079256]; 2,3,7,8-tetrachlorodibenzodioxine [PMID 22574217]; Resveratrol [PMID 26667767]; cisplatin [PMID 27392435]; doxorubicin [PMID 29803840]; lipopolysaccharide [PMID 26667767]; potassium chromate [PMID 22079256]; versicolorin A [PMID 32106047].